Il1f8: innate immunity interactions
Curated in InnateDB. Organism: Mus musculus.

- Il1f8 physically associates with Il1rl2 (physical association). fluorescence technology, pro-B cell, peripheral blood, PMID 14734551